Adenosylhomocysteinase (gene AHCYL1, UniProt A5PKK6, BMDBP00837)

Organism: Bos taurus
Type: enzyme
General function: Coenzyme transport and metabolism

Reactions
Se-Adenosylselenohomocysteine + Water => Selenohomocysteine + Adenosine
S-Adenosylhomocysteine + Water => Homocysteine + Adenosine

Pathways
Amino-acid biosynthesis; L-homocysteine biosynthesis; L-homocysteine from S-adenosyl-L-homocysteine: step 1/1

Associated metabolites
Adenosine; Homocysteine; NAD; S-Adenosylhomocysteine